Relations of Homo sapiens ZNF784 in Comparative Toxicogenomics Database, through Pathway Commons
Pathway Commons computed the links between genes from records about chemicals. Many just mean that two genes share a chemical or a treatment in the cited papers.

ZNF784 has its expression controlled by NOG [PMID 27188386].
ZNF784 is affected by 17beta-estradiol [PMID 31614463]; 2,2',4,4',5,5'-hexachlorobiphenyl [PMID 23146750]; 2,2',4,4'-Tetrabromodiphenyl ether [PMID 23146750]; 3,3',4,4',5-pentachlorobiphenyl [PMID 23146750]; FR900359 [PMID 37730182]; N(alpha)-methyl-L-tryptophan [PMID 31054353]; acrylamide [PMID 32763439]; aristolochic acid A [PMID 33212167]; benzo[a]pyrene [PMID 27901495]; bisphenol A [PMID 23146750]; caffeine [PMID 35688186]; clothianidin [PMID 31626844]; dorsomorphin [PMID 27188386]; doxorubicin [PMID 29803840]; iron dichloride [PMID 35984750]; perfluorooctanoic acid [PMID 23146750]; sunitinib [PMID 31533062]; trichostatin A [PMID 24935251]; urethane [PMID 28818685]; valproic acid [PMID 23179753, 25979313, 26272509, 27188386, 28001369, 29154799].